Compound: 3-Fluoro-cis,cis-muconate
KEGG compound C16474

[Properties]
- Formula: C6H5FO4
- Exact mass: 160.0172
- Mol weight: 160.10

[Reactions]
- 4-Fluorocatechol + Oxygen <=> 3-Fluoro-cis,cis-muconate (R08115, EC 1.13.11.1)
- 3-Fluoro-cis,cis-muconate <=> 4-Fluoromuconolactone (R08116, EC 5.5.1.1)

[Pathways]
- Fluorobenzoate degradation (map00364)
- Metabolic pathways (map01100)
- Microbial metabolism in diverse environments (map01120)

[Cross-references]
- PubChem: 47205770
- ChEBI: 80516
- J-GLOBAL: J2.802.656K
